Organism: Homo sapiens
Category: Metabolic

Proteins:
5'-nucleotidase (NT5E, P21589)

Compounds and other labels in the diagram:
tRNA(Ala)

Pathway: krb (PW124217)